Text mining of the figure suggests these Homo sapiens genes: TLR10, IL1B, TLR7, TLR5, TLR3, MYD88, MAL, IRF7, TLR4, TLR2, STAT3, TLR1, IL18, TLR6
Text mining of the figure suggests these Mus musculus genes: Tlr7, Tlr5, Tlr3, Myd88, Mal, Irf7, Tlr4, Tlr2, Stat3, Tlr1, Il18, Tlr6

Caption: TLRs signaling pathway and related Th responses. TLR1, TLR2, TLR4, TLR5, TLR6, and TLR10 are expressed on the cell surface, while TLR3, TLR7, TLR8, and TLR9 are expressed on intracellular vesicles. TLRs can recognize different ligands and recruit adapter proteins, MyD88, Mal, TRIF, or TRAM, activating the downstream signaling pathway. TLR10 is an orphan receptor and lacks a classical downstream signaling pathway. Some TLRs promote the differentiation of Th cells. TLR2/6 promotes Treg cell differentiation through the JNK pathway. TLR2/1 promotes Th1 and Th17 cell differentiation through p38 MAPK pathway. TLR4 eliminates the Th1 response through IRF1 and promotes Th17 cell differentiation by STAT3 pathway. TLR5 can stimulate the body to induce Th2 response, inhibit Th1 response, and promote DC differentiation into Th17 cells. TLR8 induces the expression of IL-12B and IL-23A, promotes the differentiation of IL-23-dependent Th17 cells. TLR9 promotes the differentiation of Th1 cells. Green lines: TLR signaling pathways; black lines: TLRs related to Th cell differentiation; red lines: co-stimulation of TLRs induced to Th1 cell.
Paper: Role of Toll-Like Receptors and Th Responses in Viral Myocarditis. Shi-Yue Zheng, et al. Front Immunol. 2022;13:843891. PMC9062100, F2
Pathway figure: Toll-Like Receptors and Th Responses in Viral Myocarditis
